Organism: Prochlorococcus marinus (strain MIT 9312)

Sub-pathway: glycine from L-serine
Step 1 of 1: Serine hydroxymethyltransferase, gene glyA (PMT9312_0260), UniProt Q31CS4, EC 2.1.2.1
  (6R)-5,10-methylene-5,6,7,8-tetrahydrofolate + glycine + H2O = (6S)-5,6,7,8-tetrahydrofolate + L-serine [RHEA:15481]
  Cofactors: pyridoxal 5'-phosphate
  Location: Cytoplasm
  Evidence for the pathway: by sequence model

Pathway: glycine biosynthesis (amino-acid biosynthesis) in Prochlorococcus marinus (strain MIT 9312).
